Organism: Buchnera aphidicola subsp. Schizaphis graminum (strain Sg)

Sub-pathway: L-histidine from 5-phospho-alpha-D-ribose 1-diphosphate
Step 1 of 9: ATP phosphoribosyltransferase, gene hisG (BUsg_092), UniProt Q9ZHE7, EC 2.4.2.17
  1-(5-phospho-beta-D-ribosyl)-ATP + diphosphate = 5-phospho-alpha-D-ribose 1-diphosphate + ATP [RHEA:18473]
  Cofactors: Mg(2+)
  Regulation: Feedback inhibited by histidine.
  Location: Cytoplasm
Step 2 of 9: Histidine biosynthesis bifunctional protein HisIE, gene hisI (BUsg_099), UniProt Q9ZHE0, EC 3.5.4.19, 3.6.1.31
  1-(5-phospho-beta-D-ribosyl)-ATP + H2O = 1-(5-phospho-beta-D-ribosyl)-5'-AMP + diphosphate + H(+) [RHEA:22828]
  1-(5-phospho-beta-D-ribosyl)-5'-AMP + H2O = 1-(5-phospho-beta-D-ribosyl)-5-[(5-phospho-beta-D-ribosylamino)methylideneamino]imidazole-4-carboxamide [RHEA:20049]
  Location: Cytoplasm
Step 3 of 9: Histidine biosynthesis bifunctional protein HisIE, gene hisI (BUsg_099), UniProt Q9ZHE0, EC 3.5.4.19, 3.6.1.31
  1-(5-phospho-beta-D-ribosyl)-ATP + H2O = 1-(5-phospho-beta-D-ribosyl)-5'-AMP + diphosphate + H(+) [RHEA:22828]
  1-(5-phospho-beta-D-ribosyl)-5'-AMP + H2O = 1-(5-phospho-beta-D-ribosyl)-5-[(5-phospho-beta-D-ribosylamino)methylideneamino]imidazole-4-carboxamide [RHEA:20049]
  Location: Cytoplasm
Step 4 of 9: 1-(5-phosphoribosyl)-5-[(5-phosphoribosylamino)methylideneamino] imidazole-4-carboxamide isomerase, gene hisA (BUsg_097), UniProt Q9ZHE2, EC 5.3.1.16
  1-(5-phospho-beta-D-ribosyl)-5-[(5-phospho-beta-D-ribosylamino)methylideneamino]imidazole-4-carboxamide = 5-[(5-phospho-1-deoxy-D-ribulos-1-ylimino)methylamino]-1-(5-phospho-beta-D-ribosyl)imidazole-4-carboxamide [RHEA:15469]
  Location: Cytoplasm
Step 5 of 9: Imidazole glycerol phosphate synthase subunit HisF, gene hisF (BUsg_098), UniProt Q9ZHE1, EC 4.3.2.10
  5-[(5-phospho-1-deoxy-D-ribulos-1-ylimino)methylamino]-1-(5-phospho-beta-D-ribosyl)imidazole-4-carboxamide + L-glutamine = D-erythro-1-(imidazol-4-yl)glycerol 3-phosphate + 5-amino-1-(5-phospho-beta-D-ribosyl)imidazole-4-carboxamide + L-glutamate + H(+) [RHEA:24793]
  Location: Cytoplasm
  Function: IGPS catalyzes the conversion of PRFAR and glutamine to IGP, AICAR and glutamate. The HisF subunit catalyzes the cyclization activity that produces IGP and AICAR from PRFAR using the ammonia provided by the HisH subunit (By similarity).
Step 5 of 9: Imidazole glycerol phosphate synthase subunit HisH, gene hisH (BUsg_096), UniProt Q9ZHE3, EC 4.3.2.10, 3.5.1.2
  5-[(5-phospho-1-deoxy-D-ribulos-1-ylimino)methylamino]-1-(5-phospho-beta-D-ribosyl)imidazole-4-carboxamide + L-glutamine = D-erythro-1-(imidazol-4-yl)glycerol 3-phosphate + 5-amino-1-(5-phospho-beta-D-ribosyl)imidazole-4-carboxamide + L-glutamate + H(+) [RHEA:24793]
  L-glutamine + H2O = L-glutamate + NH4(+) [RHEA:15889]
  Location: Cytoplasm
Step 6 of 9: Histidine biosynthesis bifunctional protein HisB, gene hisB (BUsg_095), UniProt Q9ZHE4, EC 3.1.3.15, 4.2.1.19
  D-erythro-1-(imidazol-4-yl)glycerol 3-phosphate = 3-(imidazol-4-yl)-2-oxopropyl phosphate + H2O [RHEA:11040]
  L-histidinol phosphate + H2O = L-histidinol + phosphate [RHEA:14465]
  Cofactors: Mg(2+), Zn(2+)
  Location: Cytoplasm
  Evidence for the pathway: by sequence model
Step 7 of 9: Histidinol-phosphate aminotransferase, gene hisC (BUsg_094), UniProt Q9ZHE5, EC 2.6.1.9
  L-histidinol phosphate + 2-oxoglutarate = 3-(imidazol-4-yl)-2-oxopropyl phosphate + L-glutamate [RHEA:23744]
  Cofactors: pyridoxal 5'-phosphate
Step 8 of 9: Histidine biosynthesis bifunctional protein HisB, gene hisB (BUsg_095), UniProt Q9ZHE4, EC 3.1.3.15, 4.2.1.19
  D-erythro-1-(imidazol-4-yl)glycerol 3-phosphate = 3-(imidazol-4-yl)-2-oxopropyl phosphate + H2O [RHEA:11040]
  L-histidinol phosphate + H2O = L-histidinol + phosphate [RHEA:14465]
  Cofactors: Mg(2+), Zn(2+)
  Location: Cytoplasm
  Evidence for the pathway: by sequence model
Step 9 of 9: Histidinol dehydrogenase, gene hisD (BUsg_093), UniProt Q9ZHE6, EC 1.1.1.23
  L-histidinol + 2 NAD(+) + H2O = L-histidine + 2 NADH + 3 H(+) [RHEA:20641]
  Cofactors: Zn(2+)

Pathway: L-histidine biosynthesis (amino-acid biosynthesis) in Buchnera aphidicola subsp. Schizaphis graminum (strain Sg).
